MNXR183534: Maltodextrin glucosidase (maltotriose)

Reaction: alpha-maltotriose (MNXM1104527) + H2O (WATER) = D-maltose (MNXM1106000) + D-glucose (MNXM1364061)
Mass and charge balanced.
Compounds:
- alpha-maltotriose (MNXM1104527; chebi:27931), C18H32O16, charge 0, SMILES OC[C@H]1O[C@H](O[C@H]2[C@H](O)[C@@H](O)[C@@H](O[C@H]3[C@H](O)[C@@H](O)[C@@H](O)O[C@@H]3CO)O[C@@H]2CO)[C@H](O)[C@@H](O)[C@@H]1O
- H2O (WATER; mnx:WATER), H2O, charge 0, SMILES [H]O[H]
- D-maltose (MNXM1106000; chebi:17306), C12H22O11, charge 0, SMILES OC[C@H]1O[C@H](O[C@H]2[C@H](O)[C@@H](O)C(O)O[C@@H]2CO)[C@H](O)[C@@H](O)[C@@H]1O
- D-glucose (MNXM1364061; chebi:4167), C6H12O6, charge 0, SMILES OC[C@H]1OC(O)[C@H](O)[C@@H](O)[C@@H]1O
EC numbers: 2.4.1.8 (maltose phosphorylase); 3.2.1.20 (alpha-glucosidase)

The same reaction in each source database:
- BiGG MLTG1 (Maltodextrin glucosidase (maltotriose)): D-Glucose + Maltose C12H22O11 = H2O H2O + Maltotriose C18H32O16
- BiGG MLTG1e (Maltodextrin glucosidase (maltotriose), extracellular): D-Glucose + Maltose C12H22O11 = H2O H2O + Maltotriose C18H32O16
- BiGG MLTG1ly (Maltodextrin glucosidase (maltotriose), lysosome): D-Glucose + Maltose C12H22O11 = H2O H2O + Maltotriose C18H32O16
- MetaCyc RXN0-5183: maltotriose + H2O => maltose + D-glucopyranose
- ModelSEED rxn05746 (Maltodextrin glucosidase (maltotriose); MLTG1; Maltose:orthophosphate 1-beta-D-glucosyltransferase; Maltose:phosphate 1-beta-D-glucosyltransferase; maltose:phosphate 1-beta-D-glucosyltransferase; maltosephosphorylase): H2O + Amylotriose = D-Glucose + Maltose
- ModelSEED rxn40537: H2O + Amylotriose = D-Glucose + beta-Maltose
